MNXR164852: reaction in the MetaNetX namespace

Reaction: pederin precursor = pseudopederin
Not balanced or not checked.

The same reaction in each source database:
- MetaCyc RXN-20491: pederin precursor => pseudopederin
